Automatic matches of the figure's words to Homo sapiens gene names (unchecked): AMFR, MID1, CBX4, IL25

Caption: E3 ubiquitin ligases promote asthma pathology. Autocrine motor factor receptor (AMFR) can promote Granulocyte macrophage-colony stimulating factor (GM-CSF) production by targeting Cytokine Inducible SH2-containing protein (CIS) and facilitating its ubiquitination degradation. E3 enzyme Midline 1 (MID1) can mediate the ubiquitinating degradation of Protein Phosphatase 2A (PP2A) to inhibit the secretion of inflammatory Cytokines Interleukin-25 (IL-25) and Interleukin-13 (IL-13). E3 enzyme Parkin has exerted its function in two pathways. One is mediating the ubiquitinating degradation of P53, the other is increasing the production of inflammatory substrate Nuclear Factor Kappa-light-chain-enhancer (NF-κB). CBX4 functions as an E3 enzyme but it increases the secretion of Interleukin-9 (IL-9) through the SUMOysation of Hypoxia-inducible factor alpha (HIF-α). All these reactions promote inflammation, which ultimately leads to an increase in the course and progression of asthma
Paper: The Role of Ubiquitin-Proteasome System (UPS) in Asthma Pathology. Shuzhou Deng, et al. J Asthma Allergy. 2025;18(NA). PMC11881607, F1
Pathway figure: E3 ubiquitin ligases promote asthma pathology
